Organism: Saccharomyces cerevisiae S288C
Source: CYC2008 curated catalogue

Subunits:
- RAD18
- RAD6

Method: Affinity Capture-Western,Reconstituted Complex
References: PMID 9287349

Complex: Rad6p/Rad18p complex